Relations of Homo sapiens OGA in Comparative Toxicogenomics Database, through Pathway Commons
Gene-to-gene relations here were derived automatically, often by joining two papers through a shared chemical. They need not mean that one gene acts on the other.

OGA changes the state of AAAS; AAGAB; AAK1; AAMP; AARS1; AASDHPPT; AATF; ABCB7; ABCE1; ABCF1; ABLIM1; ACAT1; ACAT2; ACIN1; ACLY; ACOT7; ACOT9; ACSBG2; ACSL4; ACTC1; ACTG1; ACTN1; ACTN4; ADAR; ADAT2.
OGA changes the state of ADD1; ADISSP; ADK; ADO; ADRM1; ADSL; ADSS2; AFDN; AFG2A; AFG2B; AGFG1; AHCY; AHNAK; AHSG; AIF1L; AIMP2; AIP; AK2; AKAP1; AKAP12; AKAP13; AKAP8; AKAP8L; AKR1A1; AKR1B1.
OGA changes the state of AKT1S1; ALB; ALCAM; ALDH16A1; ALDH18A1; ALDOA; AMPD2; ANAPC16; ANAPC7; ANGEL2; ANKHD1; ANKRD17; ANKS1A; ANLN; ANP32B; ANXA11; ANXA2; ANXA5; APEX1; API5; APIP; APOBEC3C; AQR; ARF1; ARFGAP1.
OGA changes the state of ARFGAP3; ARHGEF7; ARID1A; ARID1B; ARK2N; ARL1; ARL3; ARL6IP4; ARNT; ARPC1A; ARRB2; ASH2L; ASNS; ASPM; ASPSCR1; ATAD3A; ATF7; ATG3; ATG4B; ATOX1; ATP1B3; ATP2A2; ATP5F1A; ATP5F1B; ATP5MF-PTCD1.
OGA changes the state of ATP6V1A; ATP6V1G1; ATPAF1; ATRIP; ATXN10; ATXN2; ATXN2L; AVEN; BABAM1; BAG1; BAG2; BAG3; BAG4; BAG5; BAG6; BAX; BAZ1B; BBX; BCAS2; BCAT1; BCCIP; BCLAF1; BEND3; BID; BLOC1S3.
OGA changes the state of BLOC1S6; BLVRA; BMS1; BOD1L1; BOLA1; BOLA2; BOLA2B; BOP1; BORCS6; BPNT1; BRD1; BRD4; BRIX1; BSDC1; BSG; BTF3; BZW2; C11orf54; C11orf58; C12orf43; C17orf49; C17orf75; C1QBP; C1orf122; C1orf174.
OGA changes the state of C1orf226; C1orf35; C1orf52; C5orf24; C7orf50; C8orf33; CA2; CACYBP; CAD; CALD1; CALR; CALU; CAMK1; CAMK2D; CAND1; CANX; CAP1; CAPRIN1; CAPZB; CARHSP1; CARM1; CARS1; CASP3; CAST; CBL.
OGA changes the state of CBLL1; CBS; CBX3; CBX4; CBX5; CC2D1A; CCAR1; CCAR2; CCDC117; CCDC50; CCDC59; CCDC6; CCDC86; CCDC88A; CCS; CCT2; CCT3; CCT4; CCT5; CCT7; CCT8; CD2AP; CD2BP2; CD44; CDAN1.
OGA changes the state of CDC37; CDC5L; CDC73; CDK4; CDK6; CDK9; CELF1; CELP; CEP170; CEP44; CEP55; CFL1; CGGBP1; CHAC2; CHAF1A; CHAMP1; CHCHD3; CHCHD4; CHD4; CHERP; CHMP1A; CHMP5; CHORDC1; CIP2A; CISD2.
OGA changes the state of CIZ1; CKAP2; CKAP5; CKB; CLASP1; CLASP2; CLEC18B; CLIC1; CLIC4; CLINT1; CLNS1A; CLTB; CLTC; CMBL; CNBP; CNN2; CNN3; CNOT1; CNOT10; CNOT2; CNST; COA7; COASY; COIL; COMMD6.
OGA changes the state of COPB1; COPG1; COPS2; COPS7A; COPS7B; CORO1C; CORO7; COX17; CPLX3; CPNE1; CPNE3; CPOX; CPPED1; CPSF3; CREB1; CREB5; CRKL; CRTC2; CS; CSDE1; CSE1L; CSK; CSNK2A1; CSTB; CSTF1.
OGA changes the state of CSTF2; CSTF2T; CTBP2; CTNND1; CTPS1; CTTN; CUTC; CWF19L1; CYB5B; CYFIP1; CYRIB; DAXX; DAZAP1; DBN1; DBNL; DBR1; DCAF7; DCD; DCP1A; DCP1B; DCTD; DCTN2; DCTN4; DCTPP1; DCUN1D5.
OGA changes the state of DDT; DDX1; DDX17; DDX18; DDX20; DDX21; DDX31; DDX39B; DDX3X; DDX46; DDX5; DDX51; DDX52; DDX54; DDX59; DDX6; DEK; DENR; DFFA; DGCR8; DHX15; DHX30; DHX57; DHX9; DIAPH1.
OGA changes the state of DIAPH3; DICER1; DIDO1; DIS3; DLAT; DLD; DLX6; DNAJA1; DNAJB11; DNAJC2; DNAJC7; DNAJC9; DNM1L; DNMT1; DNTTIP2; DOCK7; DPH1; DPH2; DPYSL3; DR1; DRG1; DSN1; DSP; DSTN; DTNB.
OGA changes the state of DTNBP1; DUS3L; DUT; DYNC1H1; DYNC1LI1; DYNC1LI2; DYNLL1; DYRK1A; ECPAS; EDC3; EDC4; EEF1A1P5; EEF1B2; EEF1D; EEF1E1; EEF1G; EEF2; EFHD2; EHBP1; EIF1AY; EIF2AK2; EIF2B3; EIF2B4; EIF2D; EIF2S2.
OGA changes the state of EIF2S3; EIF3D; EIF3E; EIF3G; EIF3K; EIF3M; EIF4A1; EIF4B; EIF4EBP1; EIF4G1; EIF4G3; EIF5; EIF5A; EIF5B; EIF6; ELAC2; ELAVL1; ELOA; ELOB; ELP1; ELP2; EMD; EML4; EMSY; ENO1.
OGA changes the state of ENTR1; EPB41L2; EPPK1; EPRS1; EPS15; ERCC6L; ERI3; ERO1A; ERP44; ESD; ESYT1; EWSR1; EXOSC10; EXOSC3; EXOSC5; EXOSC6; EYA3; EZR; FABP5; FADD; FAF1; FAM118A; FAM120A; FAM120B; FAM98A.
OGA changes the state of FAM98B; FANCD2; FANCI; FARSB; FASN; FAU; FBL; FBXO30; FECH; FERMT2; FHL1; FIP1L1; FKBP15; FKBP1A; FKBP3; FKBP4; FKBP5; FLAD1; FLNA; FLNB; FLYWCH2; FNBP4; FNTB; FOXG1; FOXK1.
OGA changes the state of FOXO3; FRG1; FSCN1; FTO; FTSJ1; FTSJ3; FUBP1; FUBP3; FUS; FXR1; FXR2; G6PD; GAK; GAPDH; GAPVD1; GARS1; GART; GATAD2B; GCFC2; GCLC; GCLM; GCN1; GDI2; GEMIN2; GEMIN4.
OGA changes the state of GEMIN5; GEMIN6; GFER; GFPT1; GFRA2; GGH; GIGYF2; GLCCI1; GLMN; GLO1; GLOD4; GLUL; GMDS; GMPS; GNB1L; GNL3; GNPNAT1; GNS; GOLGA2; GOLGA3; GOLPH3; GORAB; GORASP2; GOT1; GOT2.
OGA changes the state of GPATCH4; GPATCH8; GPD2; GPHN; GPI; GPKOW; GPX4; GRB2; GRIPAP1; GRPEL1; GRPEL2; GRSF1; GRWD1; GSPT1; GSR; GSTCD; GSTM3; GSTO1; GSTP1; GSTZ1; GTF2A1; GTF2H1; GTF2I; GTF3C1; GTF3C2.
OGA changes the state of GTPBP1; GTSE1; H1-3; H2AC18; H2AC19; H2AZ1; H2BC14; H2BC17; H4C1; H4C11; H4C12; H4C13; H4C14; H4C15; H4C16; H4C2; H4C3; H4C4; H4C5; H4C6; H4C8; H4C9; HADH; HADHA; HARS1.
OGA changes the state of HAT1; HAUS6; HAUS7; HBD; HBS1L; HCCS; HCFC1; HDAC1; HDAC2; HDGF; HDHD3; HDHD5; HDLBP; HEATR1; HEATR3; HEATR6; HEXIM1; HGH1; HINT1; HIRIP3; HMBS; HMGB1; HMGB2; HMGB3; HMGCS1.
OGA changes the state of HMGN2; HMOX2; HNRNPA0; HNRNPA1; HNRNPA3; HNRNPAB; HNRNPC; HNRNPD; HNRNPDL; HNRNPF; HNRNPH1; HNRNPH2; HNRNPH3; HNRNPK; HNRNPL; HNRNPLL; HNRNPM; HNRNPR; HNRNPU; HNRNPUL1; HNRNPUL2; HOMER1; HPRT1; HPX; HRNR.
OGA changes the state of HSD17B10; HSP90AA1; HSP90AB1; HSP90B1; HSPA1A; HSPA4; HSPA4L; HSPA5; HSPA8; HSPA9; HSPBP1; HSPD1; HSPE1; HSPH1; HUWE1; HYOU1; IAH1; IARS1; IBA57; IDI1; IFRD1; IGBP1; IGF2BP1; IGF2BP3; IGF2R.
OGA changes the state of IK; IKBKB; IKBKG; ILF2; ILF3; ILKAP; IMPDH1; IMPDH2; INA; INF2; ING2; INPP4A; INTS14; INTS3; INTS6; IPO4; IPO5; IPO7; IQSEC1; IRAK1; IRF2BP2; IRF2BPL; IRF9; IRGQ; IRS2.
OGA changes the state of ISYNA1; ITPA; JMJD6; JPT2; JUN; JUP; KAT6A; KAT7; KCMF1; KCNJ9; KCTD12; KCTD15; KDM3B; KHDRBS1; KHSRP; KIF23; KIF4A; KLC1; KLC2; KLC4; KMT2A; KNOP1; KPNA1; KPNA2; KPNA4.
OGA changes the state of KPNB1; KRI1; KRT1; KRT10; KRT14; KRT16; KRT17; KRT2; KRT5; KRT6B; KRT9; KTN1; LAMP1; LAMP2; LANCL1; LANCL2; LARP1; LARP1B; LARP4; LARP4B; LARP7; LARS1; LAS1L; LDHA; LDHB.
OGA changes the state of LGALS1; LGALS3BP; LGMN; LIG3; LIMA1; LIMD1; LIN28B; LIN7C; LINC00910; LLGL1; LLPH; LMNA; LMNB1; LPCAT1; LPP; LRPPRC; LRRC40; LRRC47; LRRC59; LRRFIP1; LRSAM1; LSM14A; LSM2; LTF; LTO1.
OGA changes the state of LTV1; LUC7L2; LUC7L3; LUZP1; LYAR; LYRM7; M6PR; MACROD1; MAGEB2; MAGEL2; MALSU1; MAP1B; MAP1S; MAP3K4; MAP4; MAPK3; MAPK9; MARCKS; MARCKSL1; MASTL; MAT2A; MATR3; MAVS; MAZ; MBD1.
OGA changes the state of MBD3; MBNL1; MCCC2; MCM3; MCM3AP; MCM6; MCMBP; MCTS1; MDC1; MDH1; MDH2; MEAK7; MECP2; MED1; MED15; MED26; MEIS1; MEPCE; METTL13; METTL16; METTL2B; MGA; MGME1; MIA3; MICALL1.
OGA changes the state of MIF; MIS12; MKI67; MLLT6; MMAB; MMS19; MPST; MRM3; MRPL10; MRPL24; MRPL37; MRPL39; MRPL4; MRPL44; MRPL50; MRPL58; MRPS12; MRPS14; MRPS27; MRPS35; MRPS6; MSH2; MSH6; MSL1; MTA2.
OGA changes the state of MTAP; MTCL2; MTCP1; MTFR1L; MTHFD1; MTHFD1L; MTMR1; MTPN; MVD; MYBBP1A; MYH10; MYH9; MYL6; MYO18B; MYO5B; NAA15; NAA25; NAA30; NAA40; NACC1; NAF1; NANS; NAP1L1; NARS1; NASP.
OGA changes the state of NBN; NCAPD2; NCAPD3; NCAPG; NCAPH; NCBP1; NCDN; NCKIPSD; NCL; NCOA5; NCOA6; NCOR1; NDE1; NDRG1; NDRG3; NDUFA4L2; NDUFAF4; NECAP2; NEDD4; NEFL; NEFM; NEK9; NELFA; NELFE; NFKBIE.
OGA changes the state of NFRKB; NFYA; NHEJ1; NHERF1; NHLRC2; NHP2; NIFK; NIPBL; NIT1; NKAP; NKRF; NME1; NME2; NME3; NMT1; NOL11; NOL6; NOL7; NOL8; NOL9; NONO; NOP10; NOP16; NOP53; NOP56.
OGA changes the state of NOP58; NOSIP; NPEPPS; NPHP3; NPM1; NPM3; NPTN; NRDC; NRF1; NSL1; NSMCE3; NSRP1; NSUN2; NSUN5; NT5DC1; NT5DC2; NT5DC3; NTMT1; NTPCR; NUB1; NUDC; NUDCD1; NUDT10; NUDT16L1; NUDT9.
OGA changes the state of NUFIP2; NUMA1; NUP107; NUP153; NUP155; NUP214; NUP35; NUP50; NUP54; NUP62; NUP85; NUP88; NUP98; NVL; OCIAD1; OGFR; OGT; OLA1; ORC3; OSBP; OSBPL11; OSBPL9; OTUB1; OTUD4; OTUD6B.
OGA changes the state of OTULIN; OTX1; PA2G4; PABPC1; PABPC4; PAFAH1B2; PAICS; PAIP1; PALM2AKAP2; PAPOLA; PAPSS1; PARG; PARK7; PARN; PARP1; PATL1; PAXX; PBK; PBX1; PCBP1; PCBP2; PCM1; PCMT1; PCNA; PCYT1A.
OGA changes the state of PDCD11; PDCD4; PDCD6IP; PDE12; PDE4DIP; PDIA3; PDIA6; PDLIM1; PDLIM3; PDLIM5; PDRG1; PDS5A; PDXK; PEBP1; PEF1; PEPD; PES1; PFAS; PFDN4; PFN1; PFN2; PGAM1; PGAM5; PGK1; PGLS.
OGA changes the state of PGM3; PGP; PGRMC1; PGRMC2; PHACTR4; PHAX; PHC1; PHC3; PHF10; PHF3; PHF5A; PHF6; PHGDH; PHRF1; PI4KB; PIAS2; PICALM; PINX1; PITHD1; PITPNB; PKM; PLAAT3; PLCB3; PLIN3; PLPBP.
OGA changes the state of PLS3; PM20D2; PML; PMM2; PMPCB; PNN; PNPO; POFUT1; POGZ; POLA2; POLD1; POLDIP2; POLE4; POLR1E; POLR1G; POLR2M; POLRMT; POM121; POM121C; POP1; POU2F1; POU3F3; PPA1; PPA2; PPAN.
OGA changes the state of PPAT; PPIA; PPIB; PPIG; PPIL4; PPM1E; PPM1G; PPM1H; PPME1; PPP1CB; PPP1R10; PPP1R12A; PPP2R1A; PPP2R2A; PPP2R5C; PPP2R5D; PPP4R2; PPP5C; PPP6R2; PPP6R3; PQBP1; PRC1; PRDX1; PRDX2; PRDX3.
OGA changes the state of PRDX4; PRDX6; PREP; PRKAA1; PRKAR2A; PRKCSH; PRKDC; PRKRA; PRMT1; PRMT3; PRMT5; PROSER1; PRPF19; PRPF38B; PRPF40A; PRPS1; PRPSAP2; PRR5-ARHGAP8; PRRC1; PRRC2A; PRRC2B; PSAP; PSIP1; PSMD1; PSMD10.
OGA changes the state of PSMD13; PSMD2; PSMD4; PSMD9; PSME1; PSME2; PSME3; PSME3IP1; PSMG1; PTBP1; PTGES3; PTGR2; PTPN11; PTPN12; PTPN23; PUF60; PUM1; PURA; PUS1; PUS7; PXN; PYGB; QARS1; QKI; QRICH1.
OGA changes the state of QSER1; QTRT2; R3HCC1L; R3HDM1; R3HDM2; RAB11FIP1; RAB14; RAB21; RAB5A; RAB5C; RABEP1; RABEP2; RABEPK; RABL6; RAC1; RAC3; RACK1; RAD23B; RAD54L2; RAE1; RAI1; RAN; RANBP1; RANBP2; RANBP3.
OGA changes the state of RANBP9; RAP1A; RAP1GDS1; RARS1; RAVER1; RAVER2; RBBP6; RBBP7; RBFA; RBFOX1; RBM12; RBM12B; RBM14; RBM15; RBM17; RBM25; RBM26; RBM27; RBM28; RBM33; RBM4; RBM6; RBMXL1; RBPJ; RCC1.
OGA changes the state of RCC2; RECQL; RELA; REPIN1; REXO4; RFC2; RFC3; RFC4; RIF1; RIMOC1; RIPK2; RLIG1; RNASEH2B; RNF14; RNF2; RNF214; RNF220; RNF25; RNF7; RNH1; RNMT; RO60; ROCK2; RPA3; RPAP3.
OGA changes the state of RPIA; RPL10; RPL10A; RPL13; RPL15; RPL17; RPL18; RPL18A; RPL19; RPL22; RPL23; RPL23A; RPL24; RPL26; RPL27; RPL27A; RPL29; RPL3; RPL30; RPL31; RPL32; RPL34; RPL35; RPL36; RPL36A.
OGA changes the state of RPL37A; RPL38; RPL4; RPL41; RPL5; RPL6; RPL7; RPL7A; RPL8; RPLP0; RPLP1; RPLP2; RPP14; RPRD1A; RPRD2; RPS10; RPS12; RPS13; RPS16; RPS17; RPS19; RPS2; RPS23; RPS24; RPS25.
OGA changes the state of RPS26; RPS27A; RPS29; RPS3; RPS3A; RPS4X; RPS5; RPS6; RPS6KA1; RPS6KA3; RPS8; RPS9; RPSA; RPUSD2; RRBP1; RRM1; RRP1; RRP12; RRP15; RRP1B; RRP36; RRP8; RRS1; RSBN1; RSBN1L.
OGA changes the state of RSF1; RSL1D1; RSRC2; RTCA; RTCB; RTF1; RTF2; RTN3; RTRAF; RUFY1; RUVBL1; RXRB; S100A10; S100A11; SAFB; SAFB2; SAMD4B; SAMHD1; SAP130; SAP30BP; SARS2; SART1; SART3; SCAF1; SCAF11.
OGA changes the state of SCAF4; SCAF8; SCLY; SCML2; SCRIB; SDC1; SDC2; SDE2; SDHA; SDHB; SEC16A; SEC23A; SEC23B; SEC23IP; SEC24A; SEC24B; SEC24C; SEC24D; SEC31A; SEC61B; SEC63; SELENBP1; SENP3; SENP6; SEPTIN11.
OGA changes the state of SEPTIN9; SERBP1; SET; SETMAR; SF1; SF3A1; SF3A2; SF3A3; SF3B2; SF3B4; SF3B6; SFPQ; SFSWAP; SGTA; SH3GL1; SH3GLB1; SH3RF3; SHTN1; SIRT1; SIX4; SKA3; SLBP; SLC1A5; SLC25A10; SLC30A7.
OGA changes the state of SLC39A10; SLC39A6; SLC39A7; SLC3A2; SLC4A1AP; SLC9A2; SLFN11; SLK; SLMAP; SLTM; SMAD4; SMAP1; SMARCB1; SMARCC1; SMARCC2; SMC1B; SMC2; SMCHD1; SMN1; SMN2; SMNDC1; SMYD5; SNAPIN; SND1; SNRNP200.
OGA changes the state of SNRNP70; SNRPA1; SNRPC; SNRPD2; SNRPE; SNW1; SNX1; SNX2; SNX27; SNX5; SNX6; SNX8; SOD1; SOD2; SON; SORBS3; SORD; SOWAHC; SP1; SP3; SPAG7; SPART; SPEN; SPOUT1; SPTAN1.
OGA changes the state of SPTBN1; SPTBN2; SRBD1; SRCAP; SREK1; SRGAP2; SRP14; SRP19; SRP68; SRP9; SRPK1; SRPK2; SRPRA; SRPRB; SRRM2; SRRT; SRSF1; SRSF10; SRSF11; SRSF12; SRSF3; SRSF9; SS18; SSB; SSBP1.
OGA changes the state of ST13; STAT5B; STAU1; STIP1; STK24; STK39; STOML2; STRAP; STRBP; STUB1; STX17; SUGP1; SUGP2; SUGT1; SURF2; SURF6; SUSD5; SYAP1; SYNCRIP; TACC3; TACO1; TAF10; TAF15; TAF4; TAF5.
OGA changes the state of TAF6; TAGLN2; TALDO1; TARDBP; TARS1; TBC1D13; TBC1D15; TBC1D24; TBC1D4; TBC1D5; TBCB; TBCD; TBCE; TBL2; TBR1; TCEA1; TCERG1; TCF20; TCOF1; TCP1; TCP11L1; TEFM; TES; TEX10; TFAM.
OGA changes the state of TFCP2; TFG; TGFBR3; THAP9; THOC1; THOC3; THOC6; THOP1; THRAP3; THUMPD1; THUMPD3; THYN1; TIGAR; TIMM50; TIPRL; TJP1; TK1; TKT; TLK2; TLN1; TMA16; TMED7-TICAM2; TMEM123; TMF1; TMOD3.
OGA changes the state of TMPO; TNKS1BP1; TNPO1; TNPO2; TNPO3; TNRC6B; TNRC6C; TOLLIP; TOMM70; TOP2B; TOX4; TP53; TP53BP1; TPD52L2; TPI1; TPM3; TPM4; TPP2; TPR; TPX2; TRA2B; TRAFD1; TRAP1; TRIM25; TRIM28.
OGA changes the state of TRIM33; TRIM65; TRIP13; TRIP6; TRIR; TRMT1; TRMT11; TRMT112; TRMT1L; TRMT2A; TRNT1; TROAP; TSG101; TSN; TSPAN14; TSR1; TSR2; TSSC4; TST; TTC1; TTC4; TTI1; TTLL12; TUBA1B; TUBB.
OGA changes the state of TUBB4B; TUBGCP6; TUFM; TUT4; TWF2; TXLNA; TXLNG; TXN; TXNDC12; TXNDC5; TXNRD1; TYMS; U2AF1; U2AF2; U2SURP; UAP1; UBA1; UBA3; UBA6; UBAP1; UBAP2; UBAP2L; UBE2D1; UBE2L3; UBE2M.
OGA changes the state of UBE2O; UBE2V1; UBE3C; UBFD1; UBLCP1; UBQLN1; UBQLN2; UBQLN4; UBR7; UBTF; UBXN1; UBXN4; UBXN7; UCHL1; UFC1; UHRF1; UIMC1; UNK; UPF3B; URI1; UROD; USP10; USP11; USP15; USP16.
OGA changes the state of USP19; USP36; USP48; USP5; USP7; USP9X; UTP11; UTP14A; UTP18; VAPA; VAPB; VARS1; VBP1; VCP; VDAC2; VDAC3; VEZF1; VIM; VPS11; VRK1; WAC; WAPL; WARS1; WBP2; WDCP.
OGA changes the state of WDFY3; WDR26; WDR4; WDR43; WDR70; WDR77; WIZ; WNK1; WRNIP1; WTAP; XIAP; XPO1; XPO5; XPOT; XRCC5; XRCC6; XRN2; YARS1; YEATS2; YEATS4; YLPM1; YTHDC2; YWHAB; YWHAE; YWHAQ.
OGA changes the state of YWHAZ; YY1; ZC3H10; ZC3H11A; ZC3H13; ZC3H14; ZC3H15; ZC3H4; ZC3HAV1; ZC3HAV1L; ZC3HC1; ZCCHC8; ZFR; ZFYVE16; ZHX2; ZIC2; ZMYND8; ZNF185; ZNF207; ZNF280C; ZNF318; ZNF326; ZNF346; ZNF384; ZNF512.
OGA changes the state of ZNF512B; ZNF592; ZNF598; ZNF609; ZNF629; ZNF638; ZNF687; ZNF703; ZNF740; ZNF768; ZNRD2; ZW10; ZZZ3.
OGA has its expression controlled by FGF2 [PMID 37664457]; INS [PMID 28628672]; NOG [PMID 27188386]; PIK3CA [PMID 20453058].
OGA has its state changed by MRGPRX2 [PMID 31132327].
OGA is affected by (-)-demecolcine [PMID 23649840]; (-)-epigallocatechin 3-gallate [PMID 16084531]; 17beta-estradiol [PMID 19167446]; 2,2',4,4'-Tetrabromodiphenyl ether [PMID 31675489]; 2,4-dibromophenyl 2,4,6-tribromophenyl ether [PMID 31675489]; 2-methylcholine [PMID 21179406]; 3-isobutyl-1-methyl-7H-xanthine [PMID 28628672]; 4,4'-sulfonyldiphenol [PMID 28628672, 34186270]; CGP 52608 [PMID 28238834]; Copper [PMID 20971185]; Delta(9)-tetrahydrocannabinol [PMID 32103029]; FR900359 [PMID 37730182]; N(alpha)-methyl-L-tryptophan [PMID 31054353]; N-acetyl-L-cysteine [PMID 16084531]; Resveratrol [PMID 23557933]; Vincristine [PMID 23649840]; all-trans-retinoic acid [PMID 15498508, 23724009]; aristolochic acid A [PMID 33212167]; beauvericin [PMID 29203277]; benzo[a]pyrene diol epoxide I [PMID 19150397, 20018196, 26238291]; bisphenol A [PMID 22576693, 30816183, 31675489, 32528016, 34186270, 37567409]; bisphenol F [PMID 28628672]; butyric acid [PMID 27231347]; cadmium atom [PMID 35301059]; caffeine [PMID 35688186].
OGA is affected by chloropicrin [PMID 26352163]; colistin [PMID 31132327]; coumestrol [PMID 19167446]; crocidolite asbestos [PMID 25351596]; deoxynivalenol [PMID 31863870, 35307453]; dexamethasone [PMID 28628672]; dicrotophos [PMID 28302478]; dorsomorphin [PMID 27188386]; enzyme inhibitor [PMID 23301498]; ethyl methanesulfonate [PMID 23649840]; formaldehyde [PMID 23649840]; hydralazine [PMID 17183730]; hydrogen peroxide [PMID 21179406]; indometacin [PMID 28628672]; ivermectin [PMID 32959892]; leflunomide [PMID 28988120, 29427785]; methyl methanesulfonate [PMID 23649840]; methylparaben [PMID 31745603]; nickel dichloride [PMID 17312168]; paracetamol [PMID 17562736, 21420995, 22230336, 25064622, 25458485]; polymyxin B2 [PMID 31132327]; quercitrin [PMID 25193878]; rotenone [PMID 29955902, 33512557]; silicon dioxide [PMID 25895662]; sodium arsenite [PMID 28595984, 34032870].
OGA is affected by streptozocin; sulforaphane [PMID 31838189]; tamibarotene [PMID 15498508]; trichostatin A [PMID 28542535]; urethane [PMID 28818685]; valproic acid [PMID 17183730, 21427059, 23179753, 24383497, 25064622, 25979313 and 2 more].
OGA is in a complex with HBG2; RORA.